The Epstein Barr Virus (Human Herpes Virus 4) Gp42 (Gp42) Family (TC 1.G.21)
============================================================

Transporter Classification Database family. Class 1: Channels/Pores; subclass 1.G: Viral Fusion Pores. 3 transport systems.

1.G.21.1.1  Fusogenic protein, Gp42 of 223 aas with 1 N-terminal TMS.
Example: Gp42 of Epstein Barr Virus
Substrates: molecule
Protein: BZLF2 (P03205) - Glycoprotein 42 - Epstein-Barr virus (strain B95-8) (HHV-4) (Human herpesvirus 4) - 1 TMS - Virion membrane
Structures: 1KG0, 3FD4, 5W0K

1.G.21.1.2  ORF44 of 241 aas and 2 N-terminal TMSs.
Example: ORF44 of Callitrichine herpesvirus 3 (Marmoset lymphocryptovirus)
Substrates: molecule
Protein: Q993G6 - ORF44 - Callitrichine herpesvirus 3 (Marmoset lymphocryptovirus) - 2 TMS

1.G.21.1.3  C-type lectin sprotein A7 of 243 aas and 1 N-terminal TMS.
Example: A7 of Alcelaphine herpesvirus 1 (strain C500) (AlHV-1) (Malignant catarrhal fever virus)
Substrates: molecule
Protein: A7 (O36400) - Putative C-type lectin protein A7 - Alcelaphine herpesvirus 1 (strain C500) (AlHV-1) (Malignant catarrhal fever virus) - 1 TMS - Host membrane / Single-pass membrane protein